Pathway figure: Functional Analysis of Genes GlaDFR1 and GlaDFR2 Encoding Dihydroflavonol 4-Reductase (DFR) in Gentiana lutea L. Var. Aurantiaca (M. Laínz) M. Laínz
Paper: Functional Analysis of Genes GlaDFR1 and GlaDFR2 Encoding Dihydroflavonol 4-Reductase (DFR) in Gentiana lutea L. Var. Aurantiaca (M. Laínz) M. Laínz. Tingting Yu, et al. Biomed Res Int. 2022;2022:1382604. PMC8763498, F1

Caption: The anthocyanin biosynthesis in the flavonoid metabolic pathway in plants. Dashed lines indicate that the anthocyanidins are catalyzed by anthocyanidin glycosyltransferase (GT) and are converted into anthocyanins in the cytoplasm and vacuoles. ANS: anthocyanidin synthase; CHI: chalcone isomerase; CHS: chalcone synthase; DFR: dihydroflavonol 4-reductase; F3H: flavanone 3-hydroxylase; F3′H: flavonoid 3′-hydroxlase; F3′5′H: flavonoid 3′,5′-hydroxlase; FLS: flavonol synthase; FSII: flavone synthase.
